L-lysine biosynthesis via DAP pathway in Beutenbergia cavernae (strain ATCC BAA-8 / DSM 12333 / CCUG 43141 / JCM 11478 / NBRC 16432 / NCIMB 13614 / HKI 0122)

Class: Amino-acid biosynthesis

Sub-pathway: (S)-tetrahydrodipicolinate from L-aspartate
Step 4 of 4: 4-hydroxy-tetrahydrodipicolinate reductase, gene dapB (Bcav_2472), UniProt C5BWQ6, EC 1.17.1.8
  (S)-2,3,4,5-tetrahydrodipicolinate + NAD(+) + H2O = (2S,4S)-4-hydroxy-2,3,4,5-tetrahydrodipicolinate + NADH + H(+) [RHEA:35323]
  (S)-2,3,4,5-tetrahydrodipicolinate + NADP(+) + H2O = (2S,4S)-4-hydroxy-2,3,4,5-tetrahydrodipicolinate + NADPH + H(+) [RHEA:35331]
  Location: Cytoplasm
  Evidence for the pathway: by sequence model
